Lipoteichoic acid biosynthesis in Streptococcus pneumoniae serotype 2 (strain D39 / NCTC 7466)

Class: Cell wall biogenesis

Member: D-alanine--D-alanyl carrier protein ligase, gene dltA (SPD_2005), UniProt Q04HZ7, EC 6.2.1.54
  holo-[D-alanyl-carrier protein] + D-alanine + ATP = D-alanyl-[D-alanyl-carrier protein] + AMP + diphosphate [RHEA:55132]
  Location: Cytoplasm
  Evidence for the pathway: by sequence model
Member: D-alanyl carrier protein, gene dltC (SPD_2003), UniProt Q04HZ9
  Location: Cytoplasm
  Function: Carrier protein involved in the D-alanylation of lipoteichoic acid (LTA). The loading of thioester-linked D-alanine onto DltC is catalyzed by D-alanine--D-alanyl carrier protein ligase DltA. The DltC-carried D-alanyl group is further transferred to cell membrane phosphatidylglycerol (PG) by forming an ester bond, probably catalyzed by DltD. D-alanylation of LTA plays an important role in modulating the properties of the cell wall in Gram-positive bacteria, influencing the net charge of the cell wall.
  Evidence for the pathway: by sequence model
